LtbR regulon
Saccharopolyspora erythraea NRRL 2338, RegPrecise 3

Biological process: Leucine biosynthesis
Regulator family: IclR
Regulator locus tag: SACE_6145
Regulog: LtbR - Frankineae/Propionibacterineae/Pseudonocardiaceae
Regulator type: Transcription factor
Regulation mode: repressor
Size: 3 genes in 2 operons
Method: comparative genomics reconstruction; positions are relative to the first gene's start codon

Regulated operons:
Operon leuC-leuD
  Sites: TGTCCCACGTACCGATACT at -97 (score 4.4); CTTCTCGTCATCTGGGAAG at -76 (score 4.7)
  leuC (SACE_6144): 3-isopropylmalate dehydratase large subunit (EC 4.2.1.33)
  leuD (SACE_6143): 3-isopropylmalate dehydratase small subunit (EC 4.2.1.33)
Operon ltbR
  Sites: CTTCCCAGATGACGAGAAG at -80 (score 4.7); AGTATCGGTACGTGGGACA at -59 (score 4.4)
  ltbR (SACE_6145): Leucine biosynthesis transcriptional regulator LtbR, IclR family
